Caption: Hypothetical model of the action of ABA, AtSAP5 and AtMBP-1 (refer to Miyoung et al., 2013 []). MBP-1 suppresses STZ/ZAT10 gene expression which can respond to ABA and plant growth. ABA increases the expression of AtSAP5 which can promote the degradation of AtMBP-1 by the ubiquitin-dependent proteasome pathway. Sharp arrow represents the function of promotion and blunt arrow represents the function of inhibition. The solid line indicates that the interaction between the two is clear and the dotted line indicates that the interaction between the two is not clear.
Paper: The Biological Significance and Regulatory Mechanism of c-Myc Binding Protein 1 (MBP-1). Zijin Liu, et al. Int J Mol Sci. 2018 Dec;19(12):3868. PMC6320933, F5
Pathway figure: Hypothetical model of the action of ABA, AtSAP5 and AtMBP-1 (refer to Miyoung et al., 2013 )
